Subunit: MDH1
Organism: Homo sapiens

Complexes listed under this subunit:
- MDH1 x2 [PDB; PDB:7rrl, PDB:7rm9]